Curated chemical-gene interactions, Comparative Toxicogenomics Database
Organism: Microgadus tomcod

The compound results in increased expression of mRNA:
- CYP1A (PMID 16313980)

Interactions in context:
- the compound promotes the reaction [decabromobiphenyl ether results in increased activity of CYP1A1 protein] (PMID 16749683)

Compound: 3,4,5,3',4'-pentachlorobiphenyl (MeSH C023035)
